# Immunoglobulin superfamily, CEA
Organism: Homo sapiens
Source: UniProt family, family

Members (22):
1. CEACAM1, CEACAM16, CEACAM18, CEACAM19, CEACAM20, CEACAM21, CEACAM3, CEACAM4, CEACAM5, CEACAM6, CEACAM7, CEACAM8, PSG1, PSG11, PSG2, PSG3, PSG4, PSG5, PSG6, PSG7, PSG8, PSG9